SynGO synapse annotation of Baiap2
GO-CAM causal activity model. Organism: Rattus norvegicus.
Rationale: 9/10/2017 Pim - BAIAP2 is shown to influence spine density via OE and shRNA KD. BAIAP2 is a known regulator of actin structure signaling via WAVE2. Actin remodelling is shown to be involved via the WAVE2 protein in Fig.9.. Experimental description: - Cultured hippocampal neurons were prepared from embryonic day 18 (E18) rat brain as described previously. - Overexpressed BAIUP2 is of human species: "Human IRSp53 cDNAs (NM_017450; full length aa 1-521 and aa 1-517, which lacks the last four residues) were subcloned into the BamHI-EcoRI site of pcDNA3.1-HA..." Only annotation made against rat.

Annotated activities:
1. activity of Baiap2 [RNAi, cell-based assay, microscopy, over expression analysis: PMID 15673667]
   part of: regulation of modification of postsynaptic actin cytoskeleton (occurs in glutamatergic synapse (part of hippocampal formation)) [PMID 15673667]

Gene products: Baiap2